Caption: Model of SERCA modulates autophagic, inflammatory, and mitochondrial responses during influenza A virus infection in human lung cells. SERCA-regulated autophagic flux, the inflammatory response, and mitochondria function are shown. Influenza A virus induced the blocking of autophagic flux, aggravated mitochondrial dysfunction, and increased expression of inflammatory cytokines and chemokines by upregulating the MAPK-JNK pathway through SERCA activity inhibition.
Paper: Sarco/Endoplasmic Reticulum Ca2+-Transporting ATPase (SERCA) Modulates Autophagic, Inflammatory, and Mitochondrial Responses during Influenza A Virus Infection in Human Lung Cells. Jiaojiao Peng, et al. J Virol. 2021 May;95(10):e00217-21. PMC8139658, F11
Pathway figure: Sarco/Endoplasmic Reticulum Ca2+-Transporting ATPase (SERCA) Modulates Autophagic, Inflammatory, and Mitochondrial Responses during Influenza A Virus Infection in Human Lung Cells
